Cidea (MGI:MGI:1270845)
Organism: Mus musculus
Type: Gene Ontology causal activity model

Annotated activities:
- Cidea acts causally upstream of or within lipid metabolic process [mutant phenotype: PMID 12910269]
- Cidea has protein binding; input Ucp1 [physical interaction: PMID 12910269]
Other statements:
- Cidea (located in mitochondrial envelope) [direct assay: PMID 12910269]
- Cidea (located in mitochondrion) [direct assay: PMID 12910269]